Trpc2 (MGI:MGI:109527)
Organism: Mus musculus
Type: Gene Ontology causal activity model

Annotated activities:
- Trpc2 has calmodulin binding [PMID 12601176]
- Trpc2 has diacylglycerol binding [PMID 14642279]
- Trpc2 acts causally upstream of or within inter-male aggressive behavior [PMID 11823606]
- Trpc2 acts causally upstream of or within response to pheromone [PMID 11972034]
- Trpc2 acts causally upstream of or within aggressive behavior [PMID 24828191]
- Trpc2 acts causally upstream of or within acrosome reaction [PMID 11331878]
- Trpc2 acts causally upstream of or within regulation of gene expression [PMID 23637329]
- Trpc2 acts causally upstream of or within positive regulation of cytosolic calcium ion concentration [PMID 10051594]
- Trpc2 acts causally upstream of or within negative regulation of male mating behavior [PMID 24089208]
- Trpc2 acts causally upstream of or within territorial aggressive behavior [PMID 11972034]
- Trpc2 acts causally upstream of or within mating behavior, sex discrimination [PMID 11823606]
- Trpc2 acts causally upstream of or within calcium ion transport [PMID 11331878]
- Trpc2 acts causally upstream of or within female courtship behavior [PMID 17676034]
- Trpc2 has not store-operated calcium channel activity [PMID 10998353]
- Trpc2 has protein binding; input Itpr1 [PMID 10051594]
- Trpc2 has protein binding; input Enkur [PMID 15385169]
- Trpc2 has store-operated calcium channel activity [PMID 10051594]
Other statements:
- Trpc2 (located in Golgi membrane) [PMID 10998353]
- Trpc2 (located in dendrite membrane) [PMID 14642279]
- Trpc2 (located in endomembrane system) [PMID 10998353]
- Trpc2 (located in endoplasmic reticulum membrane) [PMID 10998353]
- Trpc2 (located in microvillus) [GO_REF:0000008]
- Trpc2 (located in nuclear envelope) [PMID 10998353]
- Trpc2 (located in plasma membrane) [PMID 14699131]